Resolvin D2 (cpd19449) in ModelSEED biochemistry

formula C22H31O5, charge -1, mass 376.0; SMILES CC/C=C\C[C@H](O)[C@H](O)/C=C/C=C/C=C\C=C\[C@@H](O)C/C=C\CCC(=O)[O-]; InChIKey IKFAUGXNBOBQDM-XFMPMKITSA-M

Synonyms: (4Z,7S,8E,10Z,12E,14E,16R,17S,19Z)-7,16,17-trihydroxydocosa-4,8,10,12,14,19-hexaenoate; (7S,16R,17S)-trihydroxy-(4Z,8E,10Z,12E,14E,19Z)-docosahexaenoate; 7S,16R,17S-trihydroxy-4Z,8E,10Z,12E,14E,19Z-docosahexaenoate; RvD2

KEGG C18179; MetaCyc CPD66-65; ChEBI 133367

Formed in:
- H2O + 7,8-epoxy-17S-hydroxy-docosahexaenoate <=> Resolvin D2 (rxn41464, EC 3.3.2.-)
Consumed in:
- NAD + Resolvin D2 <=> NADH + H+ + 7-oxoresolvin D2 (rxn53533)
- NAD + Resolvin D2 <=> NADH + H+ + 16-oxoresolvin D2 (rxn53534)